Citric Acid Cycle in Escherichia coli UTI89
Subsystem of iUTI89_1310, a genome-scale metabolic model of Escherichia coli UTI89. It holds 14 reactions and 21 genes.

reaction | equation | compartment | EC | gene rule | PMID
Fumarase | Fumarate + H2O ⇌ L-Malate | cytosol | 4.2.1.2 | fumA or fumC | -
Malate dehydrogenase | L-Malate + Nicotinamide adenine dinucleotide ⇌ H+ + Nicotinamide adenine dinucleotide - reduced + Oxaloacetate | cytosol | 1.1.1.37, 1.1.1.299 | mdh | -
Citrate synthase | Acetyl-CoA + H2O + Oxaloacetate → Citrate + Coenzyme A + H+ | cytosol | 2.3.3.16, 2.3.3.1, 2.3.3.3 | gltA | -
Aconitase (half-reaction A, Citrate hydro-lyase) | Citrate ⇌ Cis-Aconitate + H2O | cytosol | 4.2.1.3 | acnB or acnA | -
Aconitase (half-reaction B, Isocitrate hydro-lyase) | Cis-Aconitate + H2O ⇌ Isocitrate | cytosol | 4.2.1.3 | acnB or acnA | -
Isocitrate dehydrogenase (NADP) | Isocitrate + Nicotinamide adenine dinucleotide phosphate ⇌ 2-Oxoglutarate + CO2 + Nicotinamide adenine dinucleotide phosphate - reduced | cytosol | 1.1.1.42 | icdA | -
2-Oxogluterate dehydrogenase | 2-Oxoglutarate + Coenzyme A + Nicotinamide adenine dinucleotide → CO2 + Nicotinamide adenine dinucleotide - reduced + Succinyl-CoA | cytosol | 1.2.1.52, 2.3.1.61, 1.8.1.4, 1.2.4.2 | lpdA and sucA and sucB | -
Succinyl-CoA synthetase (ADP-forming) | ATP + Coenzyme A + Succinate ⇌ ADP + Phosphate + Succinyl-CoA | cytosol | 6.2.1.5 | sucC and sucD | -
Citrate lyase | Citrate → Acetate + Oxaloacetate | cytosol | 4.1.3.6 | (citF and citE and citD) and citX | -
Malate oxidase | L-Malate + O2 ⇌ Hydrogen peroxide + Oxaloacetate | cytosol | 1.1.5.4 | - | -
Malate dehydrogenase (ubiquinone 8 as acceptor) | L-Malate + Ubiquinone-8 → Oxaloacetate + Ubiquinol-8 | cytosol | - | mqo | -
Malate dehydrogenase (menaquinone 8 as acceptor) | L-Malate + Menaquinone 8 → Menaquinol 8 + Oxaloacetate | cytosol | - | mqo | -
Fumarate reductase | Fumarate + Menaquinol 8 → Menaquinone 8 + Succinate | cytosol | - | frdD and frdC and frdB and frdA | -
Fumarate reductase | 2-Demethylmenaquinol 8 + Fumarate → 2-Demethylmenaquinone 8 + Succinate | cytosol | 1.3.99.1 | frdD and frdC and frdB and frdA | -

Genes: acnB, acnA, lpdA, sucA, sucB, citF, citE, citD, citX, gltA, fumA, fumC, frdD, frdC, frdB, frdA, icdA, mdh, mqo, sucC, sucD